L-serine biosynthesis in Escherichia coli O6:K15:H31 (strain 536 / UPEC)

Class: Amino-acid biosynthesis

Sub-pathway: L-serine from 3-phospho-D-glycerate
Step 2 of 3: Phosphoserine aminotransferase, gene serC (ECP_0918), UniProt Q0TJE6, EC 2.6.1.52
  O-phospho-L-serine + 2-oxoglutarate = 3-phosphooxypyruvate + L-glutamate [RHEA:14329]
  4-(phosphooxy)-L-threonine + 2-oxoglutarate = (R)-3-hydroxy-2-oxo-4-phosphooxybutanoate + L-glutamate [RHEA:16573]
  Cofactors: pyridoxal 5'-phosphate
  Location: Cytoplasm
  Function: Catalyzes the reversible conversion of 3-phosphohydroxypyruvate to phosphoserine and of 3-hydroxy-2-oxo-4-phosphonooxybutanoate to phosphohydroxythreonine.
  Evidence for the pathway: by sequence model
